NLK: innate immunity interactions
Curated in InnateDB. Organism: Homo sapiens.

- NLK interacts with RCHY1 (physical association). pull down, epithelial cell, embryonic kidney cell line, PMID 21988832; coimmunoprecipitation, epithelial cell, embryonic kidney cell line, PMID 21988832
- NLK interacts with SMAD4 (physical association). pull down, epithelial cell, embryonic kidney cell line, PMID 21988832; coimmunoprecipitation, epithelial cell, embryonic kidney cell line, PMID 21988832; affinity chromatography technology, PMID 23602568
- SOX11 interacts with NLK (physical association; NLK dna). chromatin immunoprecipitation assay, mantle cell lymphoma cell, PMID 24681958